superpathway of rifamycin B biosynthesis

Source: MetaCyc pathway diagram

Processes:
1. NAD+ + UDP-α-D-glucose => NADH + H+ + UDP-3-dehydro-α-D-glucose
   catalysed by: RifL
2. UDP-3-dehydro-α-D-glucose + gln => 2-oxoglutaramate + UDP-α-D-kanosamine
   catalysed by: RifK
3. UDP-α-D-kanosamine + H2O => UDP + kanosamine + H+
4. kanosamine + ATP => D-kanosamine 6-phosphate + ADP + H+
   catalysed by: RifN (needs or is activated by Mn2+, Co2+, Ni2+, Mg2+) (inhibited by Cu2+, Zn2+, Fe2+)
5. D-kanosamine 6-phosphate => 3-amino-3-deoxy-D-fructose 6-phosphate
6. 3-amino-3-deoxy-D-fructose 6-phosphate + aldehydo-D-ribose 5-phosphate => 1-deoxy-1-imino-D-erythrose 4-phosphate + D-sedoheptulose 7-phosphate
7. phosphoenolpyruvate + H2O + 1-deoxy-1-imino-D-erythrose 4-phosphate => phosphate + 3,4-dideoxy-4-amino-D-arabino-heptulosonate 7-phosphate
   catalysed by: RifH
8. 3,4-dideoxy-4-amino-D-arabino-heptulosonate 7-phosphate => 5-deoxy-5-amino-3-dehydroquinate + phosphate
9. 5-deoxy-5-amino-3-dehydroquinate => H2O + 5-amino-5-deoxy-3-dehydroshikimate
10. 5-amino-5-deoxy-3-dehydroshikimate => H+ + H2O + 3-amino-5-hydroxybenzoate
   catalysed by: RifK
11. polyketide synthase + ATP + 3-amino-5-hydroxybenzoate => a 1-(3-amino-5-hydroxyphenyl)ethan-1-one -[PKS-acp] + AMP + diphosphate
   catalysed by: RifA
12. 4 H+ + malonyl-CoA + a 1-(3-amino-5-hydroxyphenyl)ethan-1-one -[PKS-acp] + NADPH + 2 (S)-methylmalonyl-CoA => NADP+ + a 8-(3-amino-5-hydroxyphenyl)-8-hydroxy-3,7-dimethyloctane-2,4,6-trione -[PKS-acp] + 3 CO2 + 3 coenzyme A
   catalysed by: RifA
13. a 8-(3-amino-5-hydroxyphenyl)-8-hydroxy-3,7-dimethyloctane-2,4,6-trione -[PKS-acp] => a 3-amino-8-[(2E)-2,4-dimethyl-5-oxohex-2-enoyl]-5,7-dihydroxy-6-methyl-1,4,5,6-tetrahydronaphthalene-1,4-dione -[PKS-acp]
14. 6 NADPH + a 3-amino-8-[(2E)-2,4-dimethyl-5-oxohex-2-enoyl]-5,7-dihydroxy-6-methyl-1,4,5,6-tetrahydronaphthalene-1,4-dione -[PKS-acp] + H+ + malonyl-CoA + 5 (S)-methylmalonyl-CoA => 6 NADP+ + 6 CO2 + 2 H2O + 6 coenzyme A + a 3-amino-5,7-dihydroxy-6-methyl-8-[(2E,13E,15E)-5,7,9,11-tetrahydroxy-2,4,6,8,10,12,16-heptamethyl-17-oxooctadeca-2,13,15-trienoyl]-1,4,5,6-tetrahydronaphthalene-1,4-dione-[PKS-acp]
   catalysed by: rifamycin polyketide synthase (RifC, RifE, RifD, RifB, RifA)
15. a 3-amino-5,7-dihydroxy-6-methyl-8-[(2E,13E,15E)-5,7,9,11-tetrahydroxy-2,4,6,8,10,12,16-heptamethyl-17-oxooctadeca-2,13,15-trienoyl]-1,4,5,6-tetrahydronaphthalene-1,4-dione-[PKS-acp] => polyketide synthase + H+ + proansamycin X
   catalysed by: RifF
16. rifamycin W hemiacetal => 27-O-demethyl-25-O-deacetyl-rifamycin S
   catalysed by: rifamycin W hemiacetal monooxygenase
17. A(H2) + 27-O-demethyl-25-O-deacetyl-rifamycin S => A + 27-O-demethyl-25-O-deacetyl-rifamycin SV + H+
18. proansamycin X + A => 34α-deoxy-rifamycin W + A(H2)
19. 34α-deoxy-rifamycin W => rifamycin W
20. rifamycin W + A + H+ => A(H2) + rifamycin W hemiacetal
21. 27-O-demethyl-25-O-deacetyl-rifamycin SV + acetyl-CoA => 27-O-demethyl-rifamycin SV + coenzyme A
   catalysed by: 27-O-demethyl-25-O-desacetyl-rifamycin SV O-acetyltransferase
22. SAM + 27-O-demethyl-rifamycin SV => rifamycin SV + H+ + SAH
   catalysed by: 27-O-demethyl-rifamycin SV methyltransferase (inhibited by Ni2+, Co2+, Ca2+, Zn2+, Mg2+)
23. rifamycin SV => rifamycin B

Identifier: PWY-5993
